MNXR199767: reaction in the MetaNetX namespace

Reaction: malonyl-CoA (MNXM1106093) + a holo ACPI domain within [AprB PKS] (MNXM1562711) + pivaloyl-[ACP domain within AprA PKS] (MNXM1563055) + 2 H(+) (MNXM1) + NADPH (MNXM738702) = CO2 (MNXM13) + (3S)-3-hydroxy-4,4-dimethylbutanoyl-[ACPI domain within AprB PKS] (MNXM1562622) + a holo ACP domain within [AprA PKS] (MNXM1562710) + NADP(+) (MNXM5) + CoA (MNXM727276)
Mass and charge balanced.

The same reaction in each source database:
- MetaCyc RXN-23075: pivaloyl-[ACP domain within AprA PKS] + a holo ACPI domain within [AprB PKS] + malonyl-CoA + NADPH + 2 H+ => (3S)-3-hydroxy-4,4-dimethylbutanoyl-[ACPI domain within AprB PKS] + a holo ACP domain within [AprA PKS] + coenzyme A + CO2 + NADP+
